Reaction: Peptide (MNXM1104003) + benzylthiol (MNXM129260) = Peptide-thiobenzyl ester (MNXM168845) + H2O (WATER)
Not balanced or not checked.
Compounds:
- Peptide (MNXM1104003; sabiorkM:2562), C4H6N2O3*2, charge 0, SMILES [*]C(N)C(=O)NC([*])C(=O)O
- benzylthiol (MNXM129260; chebi:137674), C7H8S, charge 0, SMILES SCC1=CC=CC=C1
- Peptide-thiobenzyl ester (MNXM168845; sabiorkM:25012)
- H2O (WATER; mnx:WATER), H2O, charge 0, SMILES [H]O[H]

The same reaction in each source database:
- SABIO-RK: H2O + Peptide-thiobenzyl ester = Peptide + Benzylthiol

Names: subtilisin
EC numbers: 3.4.21.62 (subtilisin)
Source identifiers: SABIO-RK 10157
MetaNetX MNXR129486
